Causal activity model. Organism: Homo sapiens.

1. mRNA base-pairing post-transcriptional repressor activity, enabled by hsa-miR-4691-3p [direct assay: PMID 37403426]
   input: STING1 [PMID 37403426]
   part of: negative regulation of cGAS/STING signaling pathway (part of negative regulation of cytokine production involved in inflammatory response) [PMID 37403426]

Gene products: STING1, hsa-miR-4691-3p

Model: MicroRNA-4691-3p inhibits the inflammatory response by targeting STING in human dental pulp cells: A laboratory investigation. PMID: 37403426. (Human)